Clcn4-2: innate immunity interactions
Curated in InnateDB. Organism: Mus musculus.

- Complex of 291 interactors (physical association; G3bp1 rna, Mug1 rna, Sepsecs rna, Kif24 rna, Rtn3 rna, Tmem210 rna, Bpifb5 rna, Bcas1 rna, Mamld1 rna, 4933411K16Rik rna, Mfge8 rna, Tead3 rna, Cope rna, P4htm rna, Dnttip1 rna, Rab11fip2 rna, Dnajc10 rna, Src rna, Fbxo28 rna, Fstl4 rna, Mrpl15 rna, Zc3h10 rna, Mob3b rna, Mt4 rna, Bdkrb1 rna, Hmox1 rna, 6030452D12Rik rna, Ubr3 rna, Ikbke rna, Ctnna1 rna, Dcaf7 rna, Kndc1 rna, Camk1g rna, Dcaf5 rna, Hira rna, Ranbp2 rna, Kpnb1 rna, Mink1 rna, BC025446 rna, 1700019G17Rik rna, Ddx17 rna, Taar9 rna, Pgf rna, Mapk8ip2 rna, Rps2 rna, Slc25a4 rna, Chid1 rna, Slc25a1 rna, Pycrl rna, Tmprss3 rna, Gm6460 rna, Draxin rna, Tnxb rna, Fus rna, Rangap1 rna, Stk17b rna, Gtpbp6 rna, Fgfr4 rna, Miox rna, 2310061C15Rik rna, Tnrc6c rna, Nlrc5 rna, Epn1 rna, Dlst rna, Neu1 rna, Asb13 rna, Rere rna, Luc7l2 rna, Srsf1 rna, Ccnc rna, Ebf4 rna, Chd4 rna, Mknk2 rna, Hadh rna, Scarf2 rna, 2310036O22Rik rna, Acsf2 rna, Cxcr4 rna, Ddi2 rna, Mtch2 rna, Zfp692 rna, Ifngr2 rna, March6 rna, Rundc3a rna, Snhg3 rna, Kpna2 rna, Sox15 rna, BC005537 rna, Hdac10 rna, Pcsk7 rna, Npm3 rna, Pfkl rna, Gabarap rna, Serpina10 rna, Ddx51 rna, Sdk2 rna, Csnk1g2 rna, Pi4ka rna, Rnf115 rna, Sumo3 rna, Gnpat rna, Masp2 rna, Tbrg4 rna, Vamp2 rna, Sdf2l1 rna, Alg9 rna, Cth rna, Parvg rna, Tssk5 rna, Sh3rf1 rna, Zranb2 rna, Sec24c rna, Recql5 rna, Psmd6 rna, Parl rna, Rsl24d1 rna, Rnf5 rna, Mdn1 rna, Rab4b rna, Rexo1 rna, Thumpd3 rna, Atp13a2 rna, Pou2af1 rna, Timm23 rna, Chd3 rna, Tmbim6 rna, Ifrd2 rna, Srsf5 rna, Gnas rna, Smg5 rna, Hnrnpab rna, Mal rna, Pex19 rna, Srpr rna, Rnf4 rna, Olfr1163 rna, Traf2 rna, Bap1 rna, Aspa rna, Shisa5 rna, Acaca rna, Ddx50 rna, Olfr684 rna, Rbx1 rna, Coq6 rna, Dtnb rna, Eif4g1 rna, Morc2a rna, Opn5 rna, Anapc2 rna, Lrrc33 rna, Rabggtb rna, Pdia6 rna, Tcf3 rna, Glt8d1 rna, Wdr61 rna, Inhbb rna, Adnp2 rna, Ilf3 rna, Ubp1 rna, Ranbp3 rna, R3hdm1 rna, Mcm7 rna, Xrn2 rna, Hiat1 rna, Mcm4 rna, Pa2g4 rna, P2rx4 rna, Dand5 rna, Slc29a1 rna, Elovl1 rna, Ccna2 rna, Rbm38 rna, Dtymk rna, Appbp2 rna, ORF61 rna, Mef2d rna, Mkrn1 rna, Tkt rna, Ddx49 rna, Dgkz rna, Amy1 rna, Nat10 rna, Ankzf1 rna, Cabin1 rna, Ptp4a2 rna, Lactb2 rna, Pml rna, Imp3 rna, Polr2d rna, Bst2 rna, Emd rna, 2010204K13Rik rna, D4Wsu53e rna, Lrrc71 rna, Rcl1 rna, Arhgap23 rna, Ahcy rna, Bhlhe40 rna, Cyb5r1 rna, Bag3 rna, Ivns1abp rna, Lphn1 rna, Ak2 rna, Spcs3 rna, Tug1 rna, Nedd8 rna, B4galt1 rna, Pitpnm2 rna, 2410001C21Rik rna, Actc1 rna, Rasal1 rna, Rnf123 rna, TDPOZ1 rna, 1300001I01Rik rna, Xrcc6bp1 rna, Rer1 rna, Cyb5b rna, Pcnp rna, Stmn1 rna, Nup62 rna, Gna11 rna, Ncapd2 rna, Dpp7 rna, Vipas39 rna, Arfgap1 rna, Cd72 rna, Mll2 rna, Klhdc2 rna, Mll3 rna, Rmnd1 rna, 2810008D09Rik rna, Wdr77 rna, Slc35c2 rna, Tlk2 rna, Pdcd6 rna, Irf3 rna, Rgl2 rna, Rrnad1 rna, Clk1 rna, BC005624 rna, Zcchc17 rna, Fermt3 rna, Dync1li1 rna, Ing4 rna, Ace rna, Mettl22 rna, Tef rna, Dnaja3 rna, Pafah1b3 rna, Pdcd11 rna, Atp2a1 rna, Sall1 rna, Ctsa rna, Atg4d rna, Rbm6 rna, Slc25a12 rna, Psmb7 rna, Dctn2 rna, Ino80 rna, Chtop rna, Fbxl3 rna, Bmi1 rna, Csnk1d rna, Arl1 rna, Clcn4-2 rna, Tuba3a rna, Oxct1 rna, Trim25 rna, Tbc1d23 rna, Pnp rna, Mbtd1 rna, Trim11 rna, Akt3 rna, Kif1c rna, Prpsap1 rna, Smap2 rna, Larp1 rna, Olfr456 rna, Supt4h1 rna, Spata2 rna, Uhrf1bp1l rna, Sae1 rna). rna immunoprecipitation, B cell, spleen, PMID 23553835